Organism: Mus musculus
Source: PhosphoSitePlus kinase-substrate dataset
Notation: residue and position, then seven residues on each side, with modifiable residues in lower case

Substrates (5):
- Limk1 (LIM domain kinase 1): T508 PDRKKRYtVVGNPYW in PK_Tyr_Ser-Thr (in vivo, human kinase)
- Ctnnb1 (catenin beta 1): S675 QDykKRLsVELtSsL (in vivo and in vitro, human kinase)
- Akt1 (Akt serine/threonine kinase 1): S473 RPHFPQFsysAsGtA in Pkinase_C (in vivo and in vitro, human kinase)
- Pparg (peroxisome proliferator activated receptor gamma): S273 TGkTTDKsPFVIYDM (in vivo)
- Myl12b (myosin, light chain 12B, regulatory): S20 KRPQRAtsNVFAMFD (in vitro)

Kinase: Pak4 (p21 (RAC1) activated kinase 4)
